Automatic matches of the figure's words to Homo sapiens gene names (unchecked): JAK1, FOXO3, NLRP3, AHR, TLR4, EGFR, MTOR, STAT3

Caption: The effect of the microbiota on drug resistance in HCC. The intestinal microbiota can induce drug resistance by inhibiting tumor cell apoptosis through JAK1/AKT/STAT3 signaling, through TLR4/MyD88-induced autophagy, by producing toxins to upregulate multidrug resistance transporters, and through the production of ROS and cytokines that damage DNA in tumor cells. In terms of suppressing chemoresistance, the intestinal microbiota can increase drug carrier sensitivity via the FOXO3-FOXM1 axis. In terms of promoting immunotherapy resistance, the intestinal microbiota can upregulate EGFR and induce drug resistance by promoting PD-L1 transcription and expression through the RAS pathway and by inhibiting the activation of dendritic cells and T cells via NLRP3/ASC. In terms of suppressing immunotherapy resistance, the intestinal microbiota can produce several metabolites that can activate the mTOR signaling pathway to promote the production of IFN-γ and TNF-α by T cells and inhibit drug resistance via AhR/IL-22. Some metabolites can also directly promote TGF-β and IL-10 production to suppress drug resistance
Paper: The gut microbiota: an emerging modulator of drug resistance in hepatocellular carcinoma. Jiali Yao, et al. Gut Microbes. 2025 Mar 5;17(1). PMC11901387, F1
Pathway figure: Effect of the microbiota on drug resistance in HCC
